Reaction: Acetyl-CoA + Taxa-4(20),11(12)-dien-5alpha-ol <-> Coenzyme A + Taxa-4(20),11(12)-dien-5alpha-yl acetate (SABIO-RK)